EC 2.1.1.37: DNA (cytosine-5-)-methyltransferase (BRENDA) (part 3 of 6)
Reaction: S-adenosyl-L-methionine + DNA containing cytosine = S-adenosyl-L-homocysteine + DNA containing 5-methylcytosine

Protein in Mus musculus: studied in [Turnbull 1976, Tomassetti 1988, Pfeifer 1985, Brank 2002, Pradhan 2000, Tollefsbol 1995, Flynn 1989, Yoder 1997, Aoki 2001, Ooi 2008]; Dnmt1 (P13864) [Aubol 2003, Hermann 2004, Vilkaitis 2005]; Dnmt3a (O88508), Dnmt3b (O88509) (Dnmt3a (O88508): Dnmt3a; Dnmt3b (O88509): Dnmt3b) [Suetake 2003]; Dnmt3a (O88508), Dnmt3b (O88509) (Dnmt3a (O88508): recombinant, enzyme Dnmt3A; Dnmt3b (O88509): recombinant, enzyme Dnmt3B) [Gowher 2005]; Dnmt3a (O88508), Dnmt3b (O88509) (Dnmt3a (O88508): enzyme Dnmt3b; Dnmt3b (O88509): enzyme Dnmt3b) [Datta 2003]; Trdmt1 (O55055), Dnmt3a (O88508), Dnmt3b (O88509), Dnmt1 (P13864) [Liu 2003]; Swiss albino male mice [Satta 2008]; female ICR mice [Kurihara 2008]; Dnmt3b (O88509) [Boland 2008]; DNMT1 [Borowczyk 2009]; Nsun2 (Q1HFZ0) [Hussain 2013]
Reaction and mechanism in Mus musculus: S-adenosyl-L-methionine + DNA containing cytosine = S-adenosyl-L-homocysteine + DNA containing 5-methylcytosine (sequential ordered bi-bi kinetic mechanism in which DNA binds to the enzyme first, followed by S-adenosyl-L-homocysteine and methylated DNA are released, formation of an enzyme-DNA-DNA ternary complex) [Flynn 1989]
Natural substrates and products in Mus musculus: enzymatic DNA methylation of carbon 5 of cytosines is an epigenetic modification that plays a role in regulating gene expression, differentiation, and tumorigenesis. DNA (cytosine-C5)-methyltransferase-1 is the enzyme responsible for maintaining established methylation patterns during replication in mammalian cells [Brank 2002]; the enzyme is essential for viable mammalian development and has a central function in the determination and maintenance of epigenetic methalation pattern [Flynn 1989]; intrinsic sequence-specificity of Dnmt1 on linear duplex DNA is unlikely to be important in the establishment of genomic methylation patterns [Yoder 1997]; S-adenosyl-L-methionine + DNA -> S-adenosyl-L-homocysteine + DNA containing 5-methylcytosine (the enzyme is a de novo-type DNA methyltransferase) [Suetake 2003]; S-adenosyl-L-methionine + DNA -> S-adenosyl-L-homocysteine + DNA containing 5-methylcytosine (major enzyme in maintenance of the pattern of DNA methylation after DNA replication) [Hermann 2004]; S-adenosyl-L-methionine + DNA -> S-adenosyl-L-homocysteine + DNA containing 5-methylcytosine (Dnmt1 plays an essential role in the faithful and efficient maintenance of methylation patterns in the mammalian genome) [Vilkaitis 2005]; DNA + S-adenosyl-L-methionine; comment, then products: both DNMT3A and DNMT3B are involved in de novo DNA methylation. 5'-Cytosine methylation is a common epigenetic modification in eukaryotic genomes DNA containing 5-methylcytosine + S-adenosyl-L-homocysteine [Ooi 2008]; additional information; comment, then products: upon activation of ER? target gene expression, CpG dinucleotides of promoters undergo cyclical demethylation and remethylation with a cycle time of roughly 2 h, cyclical recruitment of DNMT3A and DNMT3B DNA methyltransferases to the promoter regions of estrogen receptoralpha target genes. In cancer cells, DNMT3A and DNMT3B might posses deaminase activity and be involved in a dynamic demethylation-methylation pathway that operates during gene transcription, overview (not stated) [Ooi 2008]; DNA + S-adenosyl-L-methionine -> DNA containing 5-methylcytosine + S-adenosyl-L-homocysteine [Kurihara 2008]; interactions between Dnmt3b and both Tdg and Mbd4, i.e. G/T mismatch-specific thymine-DNA glycosylase and methyl-CpG binding domain protein 4, two thymine glycosylases involved in reduction of the impact of 5mC deamination, that can both excise uracil or thymine at U-G and T-G mismatches to initiate base excision repair, overview. Interaction with Tdg via two separate Dnmt3b domains, but MTase motif I of the catalytic domain of Dnmt3b is sufficient for interaction with Tdg and Mbd4 [Boland 2008]
Natural substrates and products in Mus musculus: DNA + S-adenosyl-L-methionine -> DNA containing 5-methylcytosine + S-adenosyl-L-homocysteine (DNMT1 participates in epigenetic reprogramming through its ability to distinguish different categories of methylated sequences. Genomic imprinting is a mammalian epigenetic process that distinguishes maternal and paternal alleles to ensure parent-specific, monoallelic expression of imprinted genes. Preimplantation DNMT1-dependent maintenance mechanism specifically targets DMD sequences, e.g. of IAP, alpha-actin, Snurf/Snrpn, H19, Gnas, and Gtl2 DMD, overview) [Borowczyk 2009]
Substrates and products in Mus musculus: S-adenosyl-L-methionine + DNA -> S-adenosyl-L-homocysteine + DNA containing 5-methylcytosine [Turnbull 1976, Tomassetti 1988, Pfeifer 1985, Brank 2002, Pradhan 2000, Tollefsbol 1995, Flynn 1989, Yoder 1997, Aoki 2001, Gowher 2005]; S-adenosyl-L-methionine + DNA -> S-adenosyl-L-homocysteine + DNA containing 5-methylcytosine (both native and denatured DNA are methylated, with calf thymus DNA the double stranded form is the better substrate but the enzyme preferentially methylates single stranded E. coli DNA even in the native preparation. Homologous ascites DNA can be methylated, but only to about 5% of the level of the best substrate, undermethylated mouse L929 cell DNA. DNA isolated from growing cells or tissues is a better substrate than DNA from normal liver or pancreas or from stationary cells) [Turnbull 1976]; S-adenosyl-L-methionine + DNA -> S-adenosyl-L-homocysteine + DNA containing 5-methylcytosine (methylation of double-stranded Micrococcus luteus DNA. The enzyme transfers methyl groups to both double-stranded and single-stranded natural DNAs. The methyl-accepting activity of the DNA is correlated to their GC content, homologous DNAs are poor substrates. Very low rate of methylation with poly[(dA-dC)*(dG-dT)], highest methyl-accepting ability with poly[(dG-dC)*(dG-dC)]) [Pfeifer 1985]; S-adenosyl-L-methionine + DNA -> S-adenosyl-L-homocysteine + DNA containing 5-methylcytosine (the purified enzyme has at least a 30fold higher catalytic efficiency with hemimethylated double-stranded oligodeoxyribonucleotide substrates than unmethylated substrates and is most active with small oligodeoxyribonucleotide substrates) [Brank 2002]; S-adenosyl-L-methionine + DNA -> S-adenosyl-L-homocysteine + DNA containing 5-methylcytosine (poly(dIdC:dIdC) is efficiently methylated) [Brank 2002]; S-adenosyl-L-methionine + poly(dIdC:dIdC) -> ? [Brank 2002]; S-adenosyl-L-methionine + DNA -> S-adenosyl-L-homocysteine + DNA containing 5-methylcytosine (higher methylating activity with chemically synthesized hemimethylated oligodeoxynucleotide than with poly(dI*dC)*poly(dI*dC)) [Tollefsbol 1995]; S-adenosyl-L-methionine + DNA -> S-adenosyl-L-homocysteine + DNA containing 5-methylcytosine (poly(dI*dC-dI*dC) of chain length 100, 500, 2000 or 5000 base pairs) [Flynn 1989]; S-adenosyl-L-methionine + poly(dI*dC-dI*dC) of chain length 100 -> ? [Flynn 1989]; S-adenosyl-L-methionine + poly(dI*dC-dI*dC) of chain length 2000 -> ? [Flynn 1989]; S-adenosyl-L-methionine + poly(dI*dC-dI*dC) of chain length 500 -> ? [Flynn 1989]
Substrates and products in Mus musculus: S-adenosyl-L-methionine + poly(dI*dC-dI*dC) of chain length 5000 -> ? [Flynn 1989]; S-adenosyl-L-methionine + DNA -> S-adenosyl-L-homocysteine + DNA containing 5-methylcytosine (specificity is confined to the sequence 5'-CpG-3'. Any sequence-specific de novo methylation mediated by Dnmt1 is either under the control of regulatory factors that interact) [Yoder 1997]; S-adenosyl-L-methionine + DNA -> S-adenosyl-L-homocysteine + DNA containing 5-methylcytosine (isoenzymes Dnmt3a, Dnmt3b1 and Dnmt3b2 show similar activity towards poly(dG-dC)-poly(dG-dC)) [Aoki 2001]; S-adenosyl-L-methionine + poly(dG-dC)-poly(dG-dC) -> ? [Aoki 2001]; S-adenosyl-L-methionine + poly(dI-dC)-poly(dI-dC) -> ? [Aoki 2001]; S-adenosyl-L-methionine + DNA -> S-adenosyl-L-homocysteine + DNA containing 5-methylcytosine (preference for single stranded DNA substrates is increased up to 50fold by the presence of a proximal 5-methyl cytosine. This modulation is distance-dependent and is due to an enhanced binding affinity and minor changes in catalytic efficiency. No modulation of activity is observed with double stranded DNA) [Aubol 2003]; no activity with CpT and CpC [Suetake 2003]; scarcely methylates CpC [Suetake 2003]; S-adenosyl-L-methionine + CpA -> S-adenosyl-L-homocysteine + CpA containing 5-methylcytosine [Suetake 2003]; S-adenosyl-L-methionine + CpG -> S-adenosyl-L-homocysteine + CpG containing 5-methylcytosine [Suetake 2003]; S-adenosyl-L-methionine + CpT -> S-adenosyl-L-homocysteine + CpT containing 5-methylcytosine [Suetake 2003]; S-adenosyl-L-methionine + dGdC -> ? [Suetake 2003]; S-adenosyl-L-methionine + dIdC -> ? [Suetake 2003]; S-adenosyl-L-methionine + DNA -> S-adenosyl-L-homocysteine + DNA containing 5-methylcytosine (poly(dGdC)-poly(dGdC) or poly(dIdC)-poly(dIdC)) [Suetake 2003]; S-adenosyl-L-methionine + DNA -> S-adenosyl-L-homocysteine + DNA containing 5-methylcytosine (methylates DNA processively with high preference for hemimethylated target sites. Dnmt1 methylates a hemimethylated 958-mer substrate in a highly processive reaction. Fully methylated and unmethylated CG sites do not inhibit processive methylation of the DNA. Unmethylated sites embedded in a hemimethylated context are modified at an approximately 24fold reduced rate. Completely unmodified DNA is methylated even more slowly. Dnmt1 is not able to methylate hemimethylated CG sites on different strands of the DNA in a processive manner, indicating that Dnmt1 keeps its orientation with respect to the DNA while methylating the CG sites on one strand of the DNA) [Hermann 2004]
Substrates and products in Mus musculus: S-adenosyl-L-methionine + DNA -> S-adenosyl-L-homocysteine + DNA containing 5-methylcytosine (unmethylated DNA substrates: poly(dIdC)-poly(dIdC), poly(dGdC)-poly(dGdC) or a 520-bp DNA fragment from the p2HhaBsp. Full-length Dnmt1 methylates hemimethylated DNA with high processivity and a fidelity of over 95%, but unmethylated DNA with much less processivity. Dnmt1-(2911620), the truncated form of Dnmt1, shows identical properties to full-length Dnmt1 indicating that the N-terminal 290-amino acid residue region of Dnmt1 is not required for preferential activity toward hemimethylated sites or for processivity of the enzyme. Dnmt1 methylates hemimethylated CpG sites on one strand of double-stranded DNA during a single processive run) [Vilkaitis 2005]; S-adenosyl-L-methionine + DNA -> S-adenosyl-L-homocysteine + DNA containing 5-methylcytosine (P-19 cells possess catalytically active Dnmt1, Dnmt2, Dnmt3a and Dnmt3b. Dnmt1 and Dnmt3b have the greatest amount of methylation activity directed at the endogenous genome) [Liu 2003]; DNA + S-adenosyl-L-methionine -> DNA containing 5-methylcytosine + S-adenosyl-L-homocysteine [Ooi 2008, Borowczyk 2009]; DNA + S-adenosyl-L-methionine both DNMT3A and DNMT3B are involved in de novo DNA methylation. 5'-Cytosine methylation is a common epigenetic modification in eukaryotic genomes; products: DNA containing 5-methylcytosine + S-adenosyl-L-homocysteine [Ooi 2008]; upon activation of ER? target gene expression, CpG dinucleotides of promoters undergo cyclical demethylation and remethylation with a cycle time of roughly 2 h, cyclical recruitment of DNMT3A and DNMT3B DNA methyltransferases to the promoter regions of estrogen receptoralpha target genes. In cancer cells, DNMT3A and DNMT3B might posses deaminase activity and be involved in a dynamic demethylation-methylation pathway that operates during gene transcription, overview; products: (not stated) [Ooi 2008]
Cofactors in Mus musculus: S-adenosyl-L-methionine [Ooi 2008, Kurihara 2008]
Metals and ions in Mus musculus: NaCl (incubation of native calf thymus DNA in presence of 40 mM NaCl results in 50% inhibition, more than 90% inhibition at 200 mM. With denatured calf thymus DNA, low concentrations of NaCl, up to 90 mM stimulate, 50% inhibition at 175 mM) [Turnbull 1976]
Activators (+) in Mus musculus: stimulating proteins (the proteins from murine P815 mastocytoma cells stimulate both de novo and maintenance activity of DNA methyltransferase about 3fold. They enhance the methylation of any natural DNA and of poly[(dI-dC)*(dI-dC)] but inhibit methylation of poly[(dG-dC)*(dG-dC)]) [Tomassetti 1988]; 5-methyl cytosine (preference for single stranded DNA substrates is increased up to 50fold by the presence of a proximal 5-methyl cytosine. This modulation is distance-dependent and is due to an enhanced binding affinity and minor changes in catalytic efficiency. No modulation of activity is observed with double stranded DNA) [Aubol 2003]; DNA(cytosine-S)-methyltransferase 3-like protein (i.e. Dnmt3L, UniProt Acc Q09CWR8. Dnmt3L stimulates activity of Dnmt3B by directly binding to the catalytic domain via its own C-terminal domain. The catalytic activity is stimulated about 15fold. Dnmt3L directly binds to DNA but not to S-adenosyl-L-methionine. Dnmt3L acts as a substrate exchange factor that accelerates DNA and AdoMet binding) [Gowher 2005]; DNA(cytosine-S)-methyltransferase 3-like protein (i.e. Dnmt3L, UniProt Acc Q09CWR8. Dnmt3L stimulates activity of the Dnmt3A by directly binding to the catalytic domain via its own C-terminal domain. The catalytic activity is stimulated about 15fold. Dnmt3L directly binds to DNA but not to S-adenosyl-L-methionine. Complex formation between Dnmt3A and Dnmt3L accelerates DNA binding by Dnmt3A 20fold and lowers its Km for DNA. Interaction of Dnmt3L with Dnmt3A increases the binding of AdoMet to Dnmt3A, and lowers the Km-value of Dnmt3A for AdoMet. Interaction of Dnmt3A and Dnmt3L is transient, and after DNA binding to Dnmt3A, Dnmt3L dissociates from the complex. Following dissociation of Dnmt3L, Dnmt3A adopts a closed conformation leading to slow rates of DNA release. Therefore, Dnmt3L acts as a substrate exchange factor that accelerates DNA and AdoMet binding) [Gowher 2005]
Inhibitors (-) in Mus musculus: NaCl (incubation of native calf thymus DNA in presence of 40 mM NaCl results in 50% inhibition, more than 90% inhibition at 200 mM. With denatured calf thymus DNA, low concentrations of NaCl, up to 90 mM stimulate, 50% inhibition at 175 mM) [Turnbull 1976]; stimulating proteins from murine P815 mastocytoma cells stimulate both de novo and maintenance activity of DNA methyltransferase about 3fold. They enhance the methylation of any natural DNA and of poly[(dI-dC)*(dI-dC)] but inhibit methylation of poly[(dG-dC)*(dG-dC)] [Tomassetti 1988]; KCl (above 100 mM) [Aoki 2001]; NaCl (above 100 mM) [Aoki 2001]; K+ (Dnmt3b) [Suetake 2003]; Mg2+ (1 mM, slight inhibition, Dnmt3a; 1 mM, slight inhibition, Dnmt3b) [Suetake 2003]; Mn2+ (strong inhibition, Dnmt3a; strong inhibition, Dnmt3b) [Suetake 2003]; Dnmt3a is fully active at physiological potassium concentration of K+ [Suetake 2003]; NaCl (Dnmt3a, inhibits activity around physiological ionic strength; Dnmt3b, inhibits activity around physiological ionic strength) [Suetake 2003]; Ni2+ (strong inhibition, Dnmt3a; strong inhibition, Dnmt3b) [Suetake 2003]; Nicotine (decreases glutamic acid decarboxylase 67 promoter methylation by DMT1 in GABAergic interneurons) [Satta 2008]
KM in Mus musculus: 0.013 mM for S-adenosyl-L-methionine [Turnbull 1976]; 0.000973 mM for poly(dIdC:dIdC) [Brank 2002]; Km-values for hybrid enzymes [Pradhan 2000]; 0.000125 mM for poly(dI*dC-dI*dC) of chain length 2000 [Flynn 1989]; 0.00014 mM for poly(dI*dC-dI*dC) of chain length 5000 [Flynn 1989]; 0.0003 mM for poly(dI*dC-dI*dC) of chain length 500 [Flynn 1989]; 0.00189 mM for poly(dI*dC-dI*dC) of chain length 100 [Flynn 1989]; 0.0003 mM for poly(dI-dC)-poly(dI-dC) (isoenzyme Dnmt3a) [Aoki 2001]; 0.0003 mM for S-adenosyl-L-methionine (isoenzyme Dnmt3a, reaction with poly(dG-dC)-poly(dG-dC)) [Aoki 2001]; 0.0004 mM for S-adenosyl-L-methionine (isoenzyme Dnmt3a, reaction with poly(dI-dC)-poly(dI-dC)) [Aoki 2001]; 0.0008 mM for S-adenosyl-L-methionine (isoenzyme Dnmt3b2, reaction with poly(dG-dC)-poly(dG-dC)) [Aoki 2001]; 0.0009 mM for S-adenosyl-L-methionine (isoenzyme Dnmt3b2, reaction with poly(dI-dC)-poly(dI-dC)) [Aoki 2001]; 0.0009 mM for poly(dG-dC)-poly(dG-dC) (isoenzyme Dnmt3b2) [Aoki 2001]; 0.001 mM for poly(dG-dC)-poly(dG-dC) (isoenzyme Dnmt3b1) [Aoki 2001]; 0.0012 mM for S-adenosyl-L-methionine (isoenzyme Dnmt3b1, reaction with poly(dI-dC)-poly(dI-dC) por poly(dG-dC)*poly(dG-dC)) [Aoki 2001]; 0.0013 mM for poly(dI-dC)-poly(dI-dC) (isoenzyme Dnmt3b1) [Aoki 2001]; 0.0015 mM for poly(dI-dC)-poly(dI-dC) (isoenzyme Dnmt3b2) [Aoki 2001]; 0.0027 mM for poly(dG-dC)-poly(dG-dC) (isoenzyme Dnmt3a) [Aoki 2001]; 0.0035 mM for poly(dG-dC)-poly(dG-dC) (isoenzyme Dnmt3a) [Aoki 2001]; 0.0003 mM for S-adenosyl-L-methionine (pH 7.4, 37°C, Dnmt3a) [Suetake 2003]; 0.0004 mM for dIdC (pH 7.4, 37°C, Dnmt3b) [Suetake 2003]; 0.0005 mM for dGdC (pH 7.4, 37°C, Dnmt3b) [Suetake 2003]; 0.0007 mM for S-adenosyl-L-methionine (pH 7.4, 37°C, Dnmt3b) [Suetake 2003]; 0.0012 mM for dIdC (pH 7.4, 37°C, Dnmt3b) [Suetake 2003]; 0.0016 mM for dGdC (pH 7.4, 37°C, Dnmt3b) [Suetake 2003]; 0.00025 mM for DNA (enzyme Dnmt3A, in presence of Dnmt3L) [Gowher 2005]; 0.00076 mM for DNA (enzyme Dnmt3A, in absence of Dnmt3L) [Gowher 2005]; 0.00096 mM for S-adenosyl-L-methionine (enzyme Dnmt3A, in presence of Dnmt3L) [Gowher 2005]; 0.00255 mM for S-adenosyl-L-methionine (enzyme Dnmt3A, in absence of Dnmt3L) [Gowher 2005]
kcat in Mus musculus: 0.0061 s-1 for poly(dIdC:dIdC) [Brank 2002]; turnover-numbers for hybrid enzymes [Pradhan 2000]; 0.00597 s-1 for poly(dI*dC-dI*dC) of chain length 100 [Flynn 1989]; 0.00633 s-1 for poly(dI*dC-dI*dC) of chain length 500 [Flynn 1989]; 0.00692 s-1 for poly(dI*dC-dI*dC) of chain length 2000 [Flynn 1989]; 0.00867 s-1 for poly(dI*dC-dI*dC) of chain length 5000 [Flynn 1989]; 0.01 s-1 for S-adenosyl-L-methionine (enzyme Dnmt3A, in absence of Dnmt3L) [Gowher 2005]; 0.01 s-1 for DNA (enzyme Dnmt3A, in absence of Dnmt3L) [Gowher 2005]; 0.013 s-1 for S-adenosyl-L-methionine (enzyme Dnmt3A, in absence of Dnmt3L) [Gowher 2005]; 0.013 s-1 for DNA (enzyme Dnmt3A, in presence of Dnmt3L) [Gowher 2005]
Specific activity in Mus musculus: 0.000107 µmol/min/mg [Turnbull 1976]; 0.0011 µmol/min/mg [Pfeifer 1985]
Function in Mus musculus: metabolism both DNMT3A and DNMT3B are involved in de novo DNA methylation [Ooi 2008]; physiological function (DNA methylation at cytosine residues in CpG dinucleotides is a component of epigenetic marks crucial to mammalian development, maintenance of genomic methylation patterns during preimplantation development requires the somatic form of DNA methyltransferase 1) [Kurihara 2008]; physiological function (DNMT1 cytosine methyltransferase governs maintenance methylation in mammals, rearrangements of non-DMD, but not DMD methylation in preimplantation embryos) [Borowczyk 2009]; physiological function (NSun2 is essential for germ cell differentiation in the mouse testis. In NSun2-depleted testes, genes encoding Ddx4, Miwi, and Tudor domain-containing proteins are repressed. Loss of NSun2 specifically blocks meiotic progression of germ cells into the pachytene stage. The same phenotype is observed when NSun2 and Dnmt2, the only other cytosine-5 RNA methyltransferase characterized to date, are deleted simultaneously. Specific NSun2- and Dnmt2-methylated tRNAs decrease in abundance when both methyltransferases are deleted) [Hussain 2013]
Expression in Mus musculus: down-regulated (nicotine decreases DNA methyltransferase 1 expression in in cortical and hippocampal but not in striatal GABAergic interneurons, while DNMT1 mRNA content in the liver fails to change after nicotine treatment, overview. Mecamylamine but not hexamethonium blocks nicotine-induced downregulation of DNMT1 expression. The downregulation proceeds via selective stimulation of nicotinic acetylcholine receptor, nAChR, overview) [Satta 2008]
Localisation in Mus musculus: nucleus [Satta 2008, Ooi 2008, Boland 2008]; chromatin (the somatic form of Dnmt1 is present in association with chromatin in MII-stage oocytes as well as in the nucleus throughout preimplantation development. At the early one-cell stage, somatic Dnmt1 is asymmetrically localized in the maternal pronuclei. Thereafter, somatic Dnmt1 is recruited to the paternal genome during pronuclear maturation. During the first two cell cycles after fertilization, Dnmt1s is exported from the nucleus in the G2 phase in a CRM1/exportin-dependent manner) [Kurihara 2008]; nucleus (the somatic form of Dnmt1 is present in association with chromatin in MII-stage oocytes as well as in the nucleus throughout preimplantation development. At the early one-cell stage, somatic Dnmt1 is asymmetrically localized in the maternal pronuclei. Thereafter, somatic Dnmt1 is recruited to the paternal genome during pronuclear maturation. During the first two cell cycles after fertilization, Dnmt1s is exported from the nucleus in the G2 phase in a CRM1/exportin-dependent manner) [Kurihara 2008]; pronucleus (the somatic form of Dnmt1 is present in association with chromatin in MII-stage oocytes as well as in the nucleus throughout preimplantation development. At the early one-cell stage, somatic Dnmt1 is asymmetrically localized in the maternal pronuclei. Thereafter, somatic Dnmt1 is recruited to the paternal genome during pronuclear maturation. During the first two cell cycles after fertilization, Dnmt1s is exported from the nucleus in the G2 phase in a CRM1/exportin-dependent manner) [Kurihara 2008]; heterochromatin (both Tdg and Dnmt3b are colocalized to heterochromatin) [Boland 2008]; chromatoid [Hussain 2013]
Source tissue in Mus musculus: Krebs II ascites cell [Turnbull 1976]; P-815 cell [Tomassetti 1988]; erythroleukemia cell [Flynn 1989, Yoder 1997, Ooi 2008]; testis [Gowher 2005, Hussain 2013]; lymphosarcoma cell [Datta 2003]; P-19 cell [Liu 2003]; brain [Satta 2008]; central nervous system [Satta 2008]; liver [Satta 2008]; neuron (cortical, hippocampal, and striatal GABAergic neurons) [Satta 2008]; oocyte (the somatic form of Dnmt1 is present in association with chromatin in MII-stage oocytes as well as in the nucleus throughout preimplantation development. At the early one-cell stage, somatic Dnmt1 is asymmetrically localized in the maternal pronuclei. Thereafter, somatic Dnmt1 is recruited to the paternal genome during pronuclear maturation. During the first two cell cycles after fertilization, Dnmt1s is exported from the nucleus in the G2 phase in a CRM1/exportin-dependent manner) [Kurihara 2008]; embryonic stem cell [Boland 2008, Borowczyk 2009]; F9 embryonal carcinoma cell (an asynchronously proliferating population of carcinoma cells) [Boland 2008]
Variants in Mus musculus: even modest increases or decreases in levels of m5C cause severe abnormalities or death in mutant mice [Ooi 2008]; A609T (naturally occuring mutation causing recessive genetic disorder, ICF syndrome, the mutation does not affect the association of Dnmt3b with Mbd4 or Tdg) [Boland 2008]; construction of several Xpress-tagged Dnmt3b C-terminal truncation mutants, Dnmt3b mutants possessing the conserved MTase motifs VI, IV or I are all capable of binding Tdg, while removal of the entire catalytic domain of Dnmt3b disrupts its interaction with Tdg. Deletion of both putative interaction regions, PWWP and I, from Dnmt3b eliminates the binding ability. Reduction of TยทG mismatch repair efficiency upon loss of DNA methyltransferase expression [Boland 2008]; S277P (naturally occuring mutation causing recessive genetic disorder, ICF syndrome, the mutation does not affect the association of Dnmt3b with Mbd4 or Tdg) [Boland 2008]; V612A (naturally occuring mutation causing recessive genetic disorder, ICF syndrome, the mutation does not affect the association of Dnmt3b with Mbd4 or Tdg) [Boland 2008]; construction of Dnmt1 mutants, two alleles of the endogenous Dnmt1 locus of R1 embryonic stem cells are sequentially modified using two similar targeting vectors to generate the DOX-OFF Dnmt1tet/tet cell line. The isolated 5' portion of the mouse Dnmt1 gene is used for targeted mutagenesis. Transient absence of DNMT1 expression leads to loss of imprinted methylation. In an embryonic stem cell line endogenous DNMT1s expression is extinguished by the addition of doxycycline, phenotypes, overview [Borowczyk 2009]
Subunits in Mus musculus: x * 80000, SDS-PAGE [Turnbull 1976]; x * 190000, SDS-PAGE [Brank 2002, Tollefsbol 1995]; the apparent molecular weights of the GST-fused Dnmt3a, Dnmt3b1 and Dnmt3b2 are 130000 Da, 120000 Da and 115000 Da, as determined by SDS-PAGE [Aoki 2001]; Dnmt3b is composed of multiple domains. The C-terminus contains the catalytic domain which harbors conserved C-5 DNA methyltransferase motif that are necessary for catalyzing methyl transfer from the cofactor S-adenosyl-L-methionine to the target cytosine. The N-terminus contains a PWWP domain and an ATRX-like domain, so called because it shares homology with the alpha-thalassemia/mental retardation syndrome, X-linked, i.e. ATRX, protein [Boland 2008]
Molecular weight in Mus musculus: 80000 Da (x * 80000, SDS-PAGE) [Turnbull 1976]; 240000 Da (gel filtration) [Turnbull 1976]; 190000 Da (x * 190000, SDS-PAGE) [Brank 2002, Tollefsbol 1995]; 170000 Da (hybrid enzymes Dnmt1-HhaI and Dnmt1-HpaII) [Pradhan 2000]; 180000-205000 Da (gel filtration) [Tollefsbol 1995]; 175000 Da (somatic Dnmt1) [Kurihara 2008]; 190000 Da (oocyte Dnmt1) [Kurihara 2008]
pH optimum in Mus musculus: 6.5-7.8 (Dnmt3b) [Suetake 2003]; 7-7.8 (Dnmt3a) [Suetake 2003]
Thermal stability in Mus musculus: 37 °C (rather unstable) [Pfeifer 1985]
Storage in Mus musculus: -80°C, stable for at least 3 weeks [Pfeifer 1985]; -20°C, hexahistidine-tagged enzyme is stable for several months [Brank 2002]; -20°C, hybrid enzymes Dnmt1-HhaI and Dnmt1-HpaII are stable for several weeks [Pradhan 2000]
Cloning in Mus musculus: DNA (cytosine C5) methyltransferase-1, fused to an amino-terminal hexahistidine tag, is expressed by infecting Spodoptera frugiperda cells for 46 h with a recombinant baculovirus carrying the DNA (cytosine-C5)methyltransferase-1 cDNA [Brank 2002]; construction of three hybrid methyltransferases, containing the intact N-terminus of the murine Dnmt1 and most of the coding sequences from M.HhaI (GCGC), M.HpaII (CCGG) or M.SssI (CG). The hybrids are biologically active when expressed in a baculovirus system and show the specificity of the parental C-terminal domain [Pradhan 2000]; expression in Escherichia coli [Tollefsbol 1995]; expression in Sf9 cell [Suetake 2003]; expression in a baculovirus/Sf9 cell system [Vilkaitis 2005]; somatic Dnmt1 from liver, expression analysis of somatic and oocyte Dnmt1, recombinant expression in NIH3T3 cells [Kurihara 2008]; co-expression of Dnmt3b with Tdg or Mbd4 in HEK293T cells [Boland 2008]; DNMT1, DNA and amino acid sequence determination and analysis, expression of wild-type and mutants in Escherichia coli [Borowczyk 2009]
Purification in Mus musculus: Dnmt1-HhaI and Dnmt1-HpaII hybrid enzymes [Pradhan 2000]; recombinant enzyme [Tollefsbol 1995]; recombinant Dnmt3a, Dnmt3b1 and Dnmt3b2, GST-fused Dnmt3 [Aoki 2001]; recombinant forms of full-length Dnmt1 and a truncated form of Dnmt1-(2911620) lacking the binding sites for PCNA and DNA [Vilkaitis 2005]; Dnmt3a copurifies with a histone H3 methyltransferase and Hdac1 [Datta 2003]; Dnmt3b copurifies with Dnmt1 [Datta 2003]
Names used in Mus musculus: DNA cytosine C(5)-methyltransferase [Aubol 2003]; Dnmt1 [Aubol 2003, Vilkaitis 2005, Liu 2003]; Dnmt3a [Suetake 2003, Datta 2003, Liu 2003, Ooi 2008]; DNMT3B [Suetake 2003, Datta 2003, Liu 2003, Ooi 2008, Boland 2008]; Dnmt1 DNA-(cytosine-C5)-methyltransferase [Hermann 2004]; Dnmt2 [Liu 2003]; DMT1 [Satta 2008]; DNA methyltransferase 1 [Satta 2008, Kurihara 2008]; DNA (cytosine-5)-methyltransferase 1 [Kurihara 2008]; Dnmt1o [Kurihara 2008]; C5 MTase [Boland 2008]; DNMT1 methyltransferase [Borowczyk 2009]; NSUN2 [Hussain 2013]

References:
[Turnbull 1976] Turnbull, J.F.; Adams, R.L.P. DNA methylase: purification from ascites cells and the effect of various DNA substrates on its activity (1976), Nucleic Acids Res., 3, 677-695.
[Tomassetti 1988] Tomassetti, A.; Driever, P.H.; Pfeifer, G.P.; Drahovsky, D. Isolation and characterization of proteins that stimulate the activity of mammalian DNA methyltransferase (1988), Biochim. Biophys. Acta, 951, 201-212.
[Pfeifer 1985] Pfeifer, G.P.; Grunwald, S.; Palitti, F.; Kaul, S.; Boehm, T.L.J.; Hirth, H.P.; Drahovsky, D. Purification and characterization of mammalian DNA methyltransferases by use of monoclonal antibodies (1985), J. Biol. Chem., 260, 13787-13793.
[Brank 2002] Brank, A.S.; Van Bemmel, D.M.; Christman, J.K. Optimization of baculovirus-mediated expression and purification of hexahistidine-tagged murine DNA (cytosine-C5)-methyltransferase-1 in Spodoptera frugiperda 9 cells (2002), Protein Expr. Purif., 25, 31-40.
[Pradhan 2000] Pradhan, S.; Roberts, R.J. Hybrid mouse-prokaryotic DNA (cytosine-5) methyltransferases retain the specificity of the parental C-terminal domain (2000), EMBO J., 19, 2103-2114.
[Tollefsbol 1995] Tollefsbol, T.O.; Hutchison, C.A. Mammalian DNA (cytosine-5-)-methyltransferase expressed in Escherichia coli, purified and characterized (1995), J. Biol. Chem., 270, 18543-18550.
[Flynn 1989] Flynn, J.; Reich, N. Murine DNA (cytosine-5-)methyltransferase: steady-state and substrate trapping analyses of the kinetic mechanism (1989), Biochemistry, 37, 15162-15169.
[Yoder 1997] Yoder, J.A.; Soman, N.S.; Verdine, G.L.; Bestor, T.H. DNA (cytosine-5)-methyltransferases in mouse cells and tissues. Studies with a mechanism-based probe (1997), J. Mol. Biol., 270, 385-395.
[Aoki 2001] Aoki, A.; Suetake, I.; Miyagawa, J.; Fujio, T.; Chijiwa, T.; Sasaki, H.; Tajima, S. Enzymatic properties of de novo-type mouse DNA (cytosine-5) methyltransferases (2001), Nucleic Acids Res., 29, 3506-3512.
[Aubol 2003] Aubol, B.E.; Reich, N.O. Murine DNA cytosine C(5)-methyltransferase: in vitro studies of de novo methylation spreading (2003), Biochem. Biophys. Res. Commun., 310, 209-214.
[Suetake 2003] Suetake, I.; Miyazaki, J.; Murakami, C.; Takeshima, H.; Tajima, S. Distinct enzymatic properties of recombinant mouse DNA methyltransferases Dnmt3a and Dnmt3b (2003), J. Biochem., 133, 737-744.
[Hermann 2004] Hermann, A.; Goyal, R.; Jeltsch, A. The Dnmt1 DNA-(cytosine-C5)-methyltransferase methylates DNA processively with high preference for hemimethylated target sites (2004), J. Biol. Chem., 279, 48350-48359.
[Gowher 2005] Gowher, H.; Liebert, K.; Hermann, A.; Xu, G.; Jeltsch, A. Mechanism of stimulation of catalytic activity of Dnmt3A and Dnmt3B DNA-(cytosine-C5)-methyltransferases by Dnmt3L (2005), J. Biol. Chem., 280, 13341-13348.
[Vilkaitis 2005] Vilkaitis, G.; Suetake, I.; Klimasauskas, S.; Tajima, S. Processive methylation of hemimethylated CpG sites by mouse Dnmt1 DNA methyltransferase (2005), J. Biol. Chem., 280, 64-72.
[Datta 2003] Datta, J.; Ghoshal, K.; Sharma, S.M.; Tajima, S.; Jacob, S.T. Biochemical fractionation reveals association of DNA methyltransferase (Dnmt) 3b with Dnmt1 and that of Dnmt 3a with a histone H3 methyltransferase and Hdac1 (2003), J. Cell. Biochem., 88, 855-864.
[Liu 2003] Liu, K.; Wang, Y.F.; Cantemir, C.; Muller, M.T. Endogenous assays of DNA methyltransferases: Evidence for differential activities of DNMT1, DNMT2, and DNMT3 in mammalian cells in vivo (2003), Mol. Cell. Biol., 23, 2709-2719.
[Satta 2008] Satta, R.; Maloku, E.; Zhubi, A.; Pibiri, F.; Hajos, M.; Costa, E.; Guidotti, A. Nicotine decreases DNA methyltransferase 1 expression and glutamic acid decarboxylase 67 promoter methylation in GABAergic interneurons (2008), Proc. Natl. Acad. Sci. USA, 105, 16356-16361.
[Ooi 2008] Ooi, S.K.; Bestor, T.H. The colorful history of active DNA demethylation (2008), Cell, 133, 1145-1148.
[Kurihara 2008] Kurihara, Y.; Kawamura, Y.; Uchijima, Y.; Amamo, T.; Kobayashi, H.; Asano, T.; Kurihara, H. Maintenance of genomic methylation patterns during preimplantation development requires the somatic form of DNA methyltransferase 1 (2008), Dev. Biol., 313, 335-346.
[Boland 2008] Boland, M.J.; Christman, J.K. Characterization of Dnmt3b:thymine-DNA glycosylase interaction and stimulation of thymine glycosylase-mediated repair by DNA methyltransferase(s) and RNA (2008), J. Mol. Biol., 379, 492-504.
[Borowczyk 2009] Borowczyk, E.; Mohan, K.N.; DAiuto, L.; Cirio, M.C.; Chaillet, J.R. Identification of a region of the DNMT1 methyltransferase that regulates the maintenance of genomic imprints (2009), Proc. Natl. Acad. Sci. USA, 106, 20806-20811.
[Hussain 2013] Hussain, S.; Tuorto, F.; Menon, S.; Blanco, S.; Cox, C.; Flores, J.V.; Watt, S.; Kudo, N.R.; Lyko, F.; Frye, M. The mouse cytosine-5 RNA methyltransferase NSun2 is a component of the chromatoid body and required for testis differentiation (2013), Mol. Cell. Biol., 33, 1561-1570.